Formaldehyde assimilation via serine pathway in Methylorubrum extorquens (strain ATCC 14718 / DSM 1338 / JCM 2805 / NCIMB 9133 / AM1) (Methylobacterium extorquens)

Class: One-carbon metabolism

Member: Methenyltetrahydrofolate cyclohydrolase, gene fchA (MexAM1_META1p1729), UniProt Q49135, EC 3.5.4.9
  (6R)-5,10-methenyltetrahydrofolate + H2O = (6R)-10-formyltetrahydrofolate + H(+) [RHEA:23700]
  Location: Membrane; Single-pass membrane protein
  Function: Required for both C1 and C2 metabolism.
Member: Glycerate dehydrogenase, gene hprA (MexAM1_META1p1727), UniProt Q59516, EC 1.1.1.29
  (R)-glycerate + NAD(+) = 3-hydroxypyruvate + NADH + H(+) [RHEA:17905]
  Location: Cytoplasm
Member: Malate--CoA ligase subunit beta, gene mtkA (MexAM1_META1p1730), UniProt P53594, EC 6.2.1.9
  (S)-malate + ATP + CoA = (S)-malyl-CoA + ADP + phosphate [RHEA:26193]
  Cofactors: Mg(2+)
Member: Malate--CoA ligase subunit alpha, gene mtkB (MexAM1_META1p1731), UniProt P53595, EC 6.2.1.9
  (S)-malate + ATP + CoA = (S)-malyl-CoA + ADP + phosphate [RHEA:26193]
Member: Serine--glyoxylate aminotransferase, gene sgaA (MexAM1_META1p1726), UniProt P55819, EC 2.6.1.45
  glyoxylate + L-serine = 3-hydroxypyruvate + glycine [RHEA:19125] PMID:8144463
  Cofactors: pyridoxal 5'-phosphate
  Evidence for the pathway: curator inference
